Organism: Homo sapiens
Source: CORUM
Cell line: HeLa cells
Purification: affinity chromatography technology; cosedimentation through density gradient
Reference: PMID 15883184

Subunits (31):
- FAU (FAU ubiquitin like and ribosomal protein S30 fusion): Ubiquitin-like FUBI-ribosomal protein eS30 fusion protein
- RPS10 (ribosomal protein S10): Small ribosomal subunit protein eS10
- RPS11 (ribosomal protein S11): Small ribosomal subunit protein uS17
- RPS12 (ribosomal protein S12): Small ribosomal subunit protein eS12
- RPS13 (ribosomal protein S13): Small ribosomal subunit protein uS15
- RPS14 (ribosomal protein S14): Small ribosomal subunit protein uS11
- RPS15 (ribosomal protein S15): Small ribosomal subunit protein uS19
- RPS15A (ribosomal protein S15a): Small ribosomal subunit protein uS8
- RPS16 (ribosomal protein S16): Small ribosomal subunit protein uS9
- RPS17 (ribosomal protein S17): Small ribosomal subunit protein eS17
- RPS18 (ribosomal protein S18): Small ribosomal subunit protein uS13
- RPS19 (ribosomal protein S19): Small ribosomal subunit protein eS19
- RPS2 (ribosomal protein S2): Small ribosomal subunit protein uS5
- RPS20 (ribosomal protein S20): Small ribosomal subunit protein uS10
- RPS21 (ribosomal protein S21): Small ribosomal subunit protein eS21
- RPS23 (ribosomal protein S23): Small ribosomal subunit protein uS12
- RPS24 (ribosomal protein S24): Small ribosomal subunit protein eS24
- RPS25 (ribosomal protein S25): Small ribosomal subunit protein eS25
- RPS26 (ribosomal protein S26): Small ribosomal subunit protein eS26
- RPS27A (ribosomal protein S27a): Ubiquitin-ribosomal protein eS31 fusion protein
- RPS28 (ribosomal protein S28): Small ribosomal subunit protein eS28
- RPS29 (ribosomal protein S29): Small ribosomal subunit protein uS14
- RPS3 (ribosomal protein S3): Small ribosomal subunit protein uS3
- RPS3A (ribosomal protein S3A): Small ribosomal subunit protein eS1
- RPS4X (ribosomal protein S4 X-linked): Small ribosomal subunit protein eS4, X isoform
- RPS5 (ribosomal protein S5): Small ribosomal subunit protein uS7
- RPS6 (ribosomal protein S6): Small ribosomal subunit protein eS6
- RPS7 (ribosomal protein S7): Small ribosomal subunit protein eS7
- RPS8 (ribosomal protein S8): Small ribosomal subunit protein eS8
- RPS9 (ribosomal protein S9): Small ribosomal subunit protein uS4
- RPSA (ribosomal protein SA): Small ribosomal subunit protein uS2

Complex: 40S ribosomal subunit, cytoplasmic
RPS27 was not detected in this study. RPS4Y1 and RPSY2 could not be detected, since HeLa cells were used, which contain no Y chromosome.
Synonyms: small ribosomal subunit, cytoplasmic
Functions: cytoplasm; translation
